Organism: Homo sapiens

Complexes listed under this subunit:
1. CAK core complex (Cdk-activating kinase core complex): CDK7, [this subunit] [CORUM, Compleat; PMID 7533895]
2. CAK complex: CDK7 x2, [this subunit] x2, MNAT1 x2 [CORUM, Compleat, ComplexPortal, KEGG-MEDICUS, PDB, SIGNOR, SPIKE; PMID 38480681, 8692842, 32855301, 14755292, 8521818; PDB:8s0t, PDB:8orm, PDB:8p71, PDB:8p6w, PDB:8p75, PDB:6xd3, PDB:8p78, PDB:8s0r]

Subunit: CCNH